Data on one enzyme class from the literature (BRENDA) (part 11 of 31)

Inhibitors (-):
- ABL1 is autoinhibited in an intramolecular fashion that is similar to SRC kinases, where the SH3 domain is engaged with a single proline residue in the spacer region between the SRC homology 2 and tyrosine kinase domains; Homo sapiens, Mus musculus [Walz 2008]
- Abl-SH3 domain is implicated in negative regulation of the Abl kinase by mediating protein-protein interactions; Homo sapiens [Pisabarro 1998]
- JAK2 is not inhibited by STI571; Homo sapiens [Lipka 2008]
- SFKs are regulated involving autophosphorylation for activation and inhibition by diverse endogenous catalytic and non-catalytic inhibitors acting directly or via down-regulation of SFKs, recognition and mechanisms involving Csk and Chk, overview; Homo sapiens [Chong 2005]
- analysis of inhibitory potential and cytotoxic effects of a large number of plant-derived secondary metabolites on PTKs and human tumor cell lines, respectively, overview; Homo sapiens [Hollosy 2004]
- c-Abl is downregulated in part by intramolecular interactions that provide autoinhibitory kinase effects; Homo sapiens [Lin 2008b]
- c-Abl is inactivated by interactions made by its SH3 and SH2 domains with the distal surface of the kinase domain, a critical N-terminal cap segment, phosphorylated on a serine residue that interacts with the connector between the SH3 and SH2 domains, buttresses the SH3-SH2 substructure in the autoinhibited state and locks it onto the distal surface of the kinase domain, overview; Homo sapiens [Nagar 2006]
- completely inhibited by an excess of substrate peptide; Gallus gallus [Weijland 1996]
- daidzein is no inhibitor of PTKs, no direct Src kinase inhibition by tyrphostin AG17, tyrphosptin AG879 and genistein; Homo sapiens [Backlund 2005]
- development of potent inhibitors of receptor tyrosine kinases by ligand-based drug design and target-biased phenotypic screening; Homo sapiens [Myers 2018]
- effects of inhibitors in vivo in SS cells on K-Cl cotransport, overview; Homo sapiens [Merciris 2003]
- enzyme interaction studies using inhibitory antibodies, overview; Homo sapiens [Piccardoni 2004]
- enzyme is cleaved by several proteases such as thrombin; Homo sapiens [Ayrapetov 2003]
- epidermal growth factor receptor EGFR induces Syk inhibition; Homo sapiens [Ruschel 2004]
- exposure of BE(2)-C cells to the heavy metals Cd2+ and Hg2+ and to rotenone inhibits interleukin-6, interferon-gamma and ciliary neurotrophic factor-mediated Jak/STAT signaling, reduces Jak1 and Jak2 autophosphorylation and induces Jak tyrosine nitration by mitochondrial disruption. Identical exposure of HepG2 hepatoma cells produces no inhibition of these cytokine responses.; Homo sapiens [Monroe 2009]
- inhibition evaluation study using Src family tyrosine kinase inhibitors and Abl tyrosine kinase, overview; Homo sapiens [Tauchi 2006]
- inhibition of epidermal growth factor stimulation inhibits fyn enzyme activity; Homo sapiens [Tang 2007]
- inhibition of the Src phosphorylation by peptides mimicking the substrate binding site, overview; Homo sapiens [Lee 2003]
- no inhibition by 4-amino-7-phenylpyrazolo[3,4-d] pyrimidine, i.e. PP3; Homo sapiens [Szigligeti 2006]
- no inhibition by daidzein; eukaryota [MacKintosh 1994]
- no inhibition of Src with pp3, i.e. 4-amino-7-phenylpyrazolo[3,4-d] pyrimidine; Oryctolagus cuniculus [Ren 2005]
- no or poor inhibition of CHK1, LCK, and CSK by roscovitine; Homo sapiens [Bain 2003]
- pY213 phosphopeptide of Abi1 inhibits c-Abl kinase activity by a noncompetitive mechanism; Homo sapiens [Xiong 2008]
- phosphorylation of Tyr508 in Lyn inhibits activity of the enzyme; Mus musculus [Williams 2009]
- phosphorylation of Y527 leads to the inactivation of c-Src, negative regulation; Homo sapiens [Sandilands 2008]
- regulation of Lck by phosphorylation at Tyr505 by C-terminal Scr protein-tyrosine kinase which inhibits the enzyme; Homo sapiens [Mahabeleshwar 2003a]
- synthesis, inhibitory potency, and mechanism of ATP-SH2-domain-derived phosphopeptide conjugates with short or long linkers binding at the ATP-binding site, structure-activity-relationship, overview; Homo sapiens [Nam 2004]
- use of the DNA repair enzyme O6-alkylguanine-DNA alkyltransferase AGT to display an ATP-competitive inhibitor and a ligand that targets a secondary binding domain. Systematic analysis of ATP-competitive inhibitors with varying linker lengths reveals that isoforms SRC and ABL have differential sensitivities to ligand presentation. Generation of bivalent constructs that contain ligands with differential affinities for the ATP-binding sites and SH3 domains of SRC and ABL demonstrates the modular nature of inhibitors based on the O6-alkylguanine-DNA alkyltransferase scaffold. The interaction between the SH3 domain ligand and the kinase SH3 domain is the major selectivity determinant amongst closely-related tyrosine kinases; use of the DNA repair enzyme O6-alkylguanine-DNA alkyltransferase AGT to display an ATP-competitive inhibitor and a ligand that targets a secondary binding domain. Systematic analysis of ATP-competitive inhibitors with varying linker lengths reveals that isoforms SRC and ABL have differential sensitivities to ligand presentation. Generation of bivalent constructs that contain ligands with differential affinities for the ATP-binding sites and SH3 domains of SRC and ABL demonstrates the modular nature of inhibitors based on the O6-alkylguanine-DNA alkyltransferase scaffold. The interaction between the SH3 domain ligand and the kinase SH3 domain is the major selectivity determinant amongst closely-related tyrosine kinases; Homo sapiens [Hill 2011]
- (2-[2-[(3,5-dimethylphenyl)amino]pyrimidin-4-yl]-1,3-thiazol-4-yl)methanol; Homo sapiens [Farmer 2008]
- (2-[2-[(3,5-dimethylphenyl)amino]pyrimidin-4-yl]-1,3-thiazol-5-yl)methanol; Homo sapiens [Farmer 2008]
- (2E)-3-(6-bromopyridin-2-yl)-2-cyano-N-[(1S)-1-phenylethyl]prop-2-enamide (WP1066); Homo sapiens [Wilks 2008]
- (2E)-N-benzyl-2-cyano-3-(3,4-dihydroxyphenyl)prop-2-enamide (LS104); Homo sapiens [Wilks 2008]
- (2E,4E)-N-benzyl-2-cyano-5-(3,4-dihydroxyphenyl)penta-2,4-dienamide (AG490, potent JAK2 inhibitor); Homo sapiens [Wilks 2008]
- (4E,6Z,8S,9S,10E,12S,13R,14S,16S,17R)-8,13,14,17-tetramethoxy-4,10,12,16-tetramethyl-3,20,22-trioxo-2-azabicyclo[16.3.1]docosa-1(21),4,6,10,18-pentaen-9-yl carbamate (indirect pharmacological inhibitor); Mus musculus [Chaturvedi 2008]
- 1-(4-((5-methyl-2-((4-morpholinophenyl)amino)pyrimidin-4-yl) amino)piperidin-1-yl)ethan-1-one (100 nM, 70.5% inhibition. 28°C, pH not specified in the publication); Homo sapiens [Li 2020]
- 1-(4-(5-methyl-2-((4-morpholinophenyl)amino)pyrimidin-4-yl) piperazin-1-yl)ethan-1-one (100 nM, 66.2% inhibition. 28°C, pH not specified in the publication); Homo sapiens [Li 2020]
- 1-(4-(5-methyl-2-((4-morpholinophenyl)amino)pyrimidin-4-yl) piperazin-1-yl)pentane-1,4-dione (100 nM, 56.4% inhibition. 28°C, pH not specified in the publication); Homo sapiens [Li 2020]
- 1-(4-(5-methyl-2-((4-morpholinophenyl)amino)pyrimidin-4-yl) piperazin-1-yl)propan-1-one (100 nM, 73.4% inhibition. 28°C, pH not specified in the publication); Homo sapiens [Li 2020]
- 1-(4-[5-(4-ethoxybenzoyl)-6-[(propan-2-yl)amino]pyrimidin-4-yl]piperazin-1-yl)prop-2-en-1-one (inhibitory rate at 0.01 mM is 24.04%); Homo sapiens [Zou 2016]
- 1-(4-[5-(4-phenoxybenzoyl)-6-[(propan-2-yl)amino]pyrimidin-4-yl]piperazin-1-yl)prop-2-en-1-one (inhibitory rate at 0.01 mM is 48.54%); Homo sapiens [Zou 2016]
- 1-(4-[[5-(4-ethoxybenzoyl)-6-(ethylamino)pyrimidin-4-yl]amino]piperidin-1-yl)prop-2-en-1-one (inhibitory rate at 0.01 mM is 6.81%); Homo sapiens [Zou 2016]
- 1-(4-[[5-(4-ethoxybenzoyl)-6-(methylamino)pyrimidin-4-yl]amino]piperidin-1-yl)prop-2-en-1-one (inhibitory rate at 0.01 mM is %); Homo sapiens [Zou 2016]
- 1-(4-[[6-(dimethylamino)-5-(4-ethoxybenzoyl)pyrimidin-4-yl]amino]piperidin-1-yl)prop-2-en-1-one (inhibitory rate at 0.01 mM is 9.8%); Homo sapiens [Zou 2016]
- 1-(4-[[6-(ethylamino)-5-(4-phenoxybenzoyl)pyrimidin-4-yl]amino]piperidin-1-yl)prop-2-en-1-one (inhibitory rate at 0.01 mM is %); Homo sapiens [Zou 2016]
- 1-(4-[[6-(methylamino)-5-(4-phenoxybenzoyl)pyrimidin-4-yl]amino]piperidin-1-yl)prop-2-en-1-one (inhibitory rate at 0.01 mM is 10.61%); Homo sapiens [Zou 2016]
- 1-(4-[[6-amino-5-(4-phenoxybenzoyl)pyrimidin-4-yl]amino]piperidin-1-yl)prop-2-en-1-one (inhibitory rate at 0.01 mM is 78.13%); Homo sapiens [Zou 2016]
- 1-(4-acetylphenyl)-3-(1-(5-methyl-2-((4-morpholinophenyl) amino)pyrimidin-4-yl)azetidin-3-yl)urea (100 nM, 21.9% inhibition. 28°C, pH not specified in the publication); Homo sapiens [Li 2020]
- 1-(4-acetylphenyl)-3-(1-(5-methyl-2-((4-morpholinophenyl) amino)pyrimidin-4-yl)pyrrolidin-3-yl)urea (100 nM, 57.4% inhibition. 28°C, pH not specified in the publication); Homo sapiens [Li 2020]
- 1-[(3R)-3-([5-(4-phenoxybenzoyl)-6-[(propan-2-yl)amino]pyrimidin-4-yl]amino)piperidin-1-yl]prop-2-en-1-one (inhibitory rate at 0.01 mM is 14.56%); Homo sapiens [Zou 2016]
- 1-[(3R)-3-[[5-(4-ethoxybenzoyl)-6-(methylamino)pyrimidin-4-yl]amino]piperidin-1-yl]prop-2-en-1-one (inhibitory rate at 0.01 mM is 10.27%); Homo sapiens [Zou 2016]
- 1-[(3R)-3-[[5-(4-phenoxybenzoyl)-6-(piperidin-1-yl)pyrimidin-4-yl]amino]piperidin-1-yl]prop-2-en-1-one (inhibitory rate at 0.01 mM is 15.67%); Homo sapiens [Zou 2016]
- 1-[(3R)-3-[[6-(dimethylamino)-5-(4-phenoxybenzoyl)pyrimidin-4-yl]amino]piperidin-1-yl]prop-2-en-1-one (inhibitory rate at 0.01 mM is 11.42%); Homo sapiens [Zou 2016]
- 1-[(3R)-3-[[6-(ethylamino)-5-(4-phenoxybenzoyl)pyrimidin-4-yl]amino]piperidin-1-yl]prop-2-en-1-one (inhibitory rate at 0.01 mM is 18.24%); Homo sapiens [Zou 2016]
- 1-[(3R)-3-[[6-(methylamino)-5-(4-phenoxybenzoyl)pyrimidin-4-yl]amino]piperidin-1-yl]prop-2-en-1-one (inhibitory rate at 0.01 mM is 6.66%); Homo sapiens [Zou 2016]
- 1-[(3R)-3-[[6-amino-5-(4-ethoxybenzoyl)pyrimidin-4-yl]amino]piperidin-1-yl]prop-2-en-1-one (inhibitory rate at 0.01 mM is 52.88%); Homo sapiens [Zou 2016]
- 1-[(3R)-3-[[6-amino-5-(4-phenoxybenzoyl)pyrimidin-4-yl]amino]piperidin-1-yl]prop-2-en-1-one (inhibitory rate at 0.01 mM is 100%); Homo sapiens [Zou 2016]
- 1-[4-([5-(4-ethoxybenzoyl)-6-[(propan-2-yl)amino]pyrimidin-4-yl]amino)piperidin-1-yl]prop-2-en-1-one (inhibitory rate at 0.01 mM is 8.69%); Homo sapiens [Zou 2016]
- 1-[4-([5-(4-phenoxybenzoyl)-6-[(propan-2-yl)amino]pyrimidin-4-yl]amino)piperidin-1-yl]prop-2-en-1-one (inhibitory rate at 0.01 mM is 1.2%); Homo sapiens [Zou 2016]
- 1-[4-[5-(4-ethoxybenzoyl)-6-(ethylamino)pyrimidin-4-yl]piperazin-1-yl]prop-2-en-1-one (inhibitory rate at 0.01 mM is 6.43%); Homo sapiens [Zou 2016]
- 1-[4-[5-(4-ethoxybenzoyl)-6-(methylamino)pyrimidin-4-yl]piperazin-1-yl]prop-2-en-1-one (inhibitory rate at 0.01 mM is 11-87%); Homo sapiens [Zou 2016]
- 1-[4-[6-(ethylamino)-5-(4-phenoxybenzoyl)pyrimidin-4-yl]piperazin-1-yl]prop-2-en-1-one (inhibitory rate at 0.01 mM is 17.53%); Homo sapiens [Zou 2016]
- 1-[4-[6-(methylamino)-5-(4-phenoxybenzoyl)pyrimidin-4-yl]piperazin-1-yl]prop-2-en-1-one (inhibitory rate at 0.01 mM is 8.14%); Homo sapiens [Zou 2016]
- 1-[4-[6-amino-5-(4-ethoxybenzoyl)pyrimidin-4-yl]piperazin-1-yl]prop-2-en-1-one (inhibitory rate at 0.01 mM is 87.67 %); Homo sapiens [Zou 2016]
- 1-[4-[6-amino-5-(4-phenoxybenzoyl)pyrimidin-4-yl]piperazin-1-yl]prop-2-en-1-one (inhibitory rate at 0.01 mM is 93.21%); Homo sapiens [Zou 2016]
- 1-azaanthraquinones; Homo sapiens [Hollosy 2004]
- 1-methyl-emodin (inhibition of p56lck and c-Src); Homo sapiens [Hollosy 2004]
- 2,5-dihydroxy methyl cinnamate (i.e. DHMC, PTK inhibitor, prevents the IP3 production in lemon seedlings in response to fungal attack and blocks the development of hypersensitive response); Citrus limon [Ortega 2005]
- 2,5-dihydroxy-3-(3,4-dihydroxyphenyl)-6-phenyl-1,4-benzoquinone (secondary metabolite isolated from fungus Stilbella sp. strain 1586); Homo sapiens [Puder 2005]
- 2,5-dihydroxy-3-phenyl-6-(3,4,5-trihydroxyphenyl)-1,4-benzoquinone (secondary metabolite isolated from fungus Stilbella sp. strain 1586); Homo sapiens [Puder 2005]
- 2,7,8-trihydroxy-3-phenyl-1,4-dibenzofurandione (secondary metabolite isolated from fungus Stilbella sp. strain 1586); Homo sapiens [Puder 2005]
- 2-(1,1-dimethylethyl)-9-fluoro-3,6-dihydro-7H-benz[h]-imidaz[4,5-f]isoquinolin-7-one (i.e. JAK inhibitor-I); Homo sapiens [Marit 2012]
- 2-(2-[2-[(3,5-dimethylphenyl)amino]pyrimidin-4-yl]-4-methyl-1,3-thiazol-5-yl)ethanol; Homo sapiens [Farmer 2008]
- 2-(4-acetylphenyl)-1-(4-(2-((4-morpholinophenyl)amino)thieno[3,2-d]pyrimidin-4-yl)piperazin-1-yl)ethan-1-one (100 nM, 44% inhibition. 28°C, pH not specified in the publication); Homo sapiens [Li 2020]
- 2-([4-[(5-chloro-1,3-benzodioxol-4-yl)amino]pyrimidin-2-yl]amino)benzenesulfonamide; Mammalia [Bardelle 2008]
- 2-([4-[(5-chloro-1,3-benzodioxol-4-yl)amino]pyrimidin-2-yl]amino)benzonitrile; Mammalia [Bardelle 2008]
- 2-[2-[(3,5-dimethylphenyl)amino]pyrimidin-4-yl]-N-[(1R)-2-hydroxy-1-methylethyl]-4-methyl-1,3-thiazole-5-carboxamide; Homo sapiens [Farmer 2008]
- 2-[2-[(3,5-dimethylphenyl)amino]pyrimidin-4-yl]-N-[(1S)-2-hydroxy-1-methylethyl]-4-methyl-1,3-thiazole-5-carboxamide; Homo sapiens [Farmer 2008]
- 2-[4-methyl-2-(2-[[3-methyl-5-(trifluoromethyl)phenyl]amino]pyrimidin-4-yl)-1,3-thiazol-5-yl]ethanol; Homo sapiens [Farmer 2008]
- 2-chloro-N-[5-[(3-chlorobenzyl)sulfanyl]-1,3,4-thiadiazol-2-yl]benzamide; Homo sapiens [Radi 2008]
- 2-chloro-N-[5-[(3-fluorobenzyl)sulfanyl]-1,3,4-thiadiazol-2-yl]benzamide; Homo sapiens [Radi 2008]
- 2-chloro-N-[5-[(4-fluorobenzyl)sulfanyl]-1,3,4-thiadiazol-2-yl]benzamide; Homo sapiens [Radi 2008]
- 2-chloro-N-[5-[(4-methoxybenzyl)sulfanyl]-1,3,4-thiadiazol-2-yl]benzamide; Homo sapiens [Radi 2008]
- 2-chloro-N-[5-[(4-nitrobenzyl)sulfanyl]-1,3,4-thiadiazol-2-yl]benzamide; Homo sapiens [Radi 2008]
- 2-chloro-omega-hydroxy-emodin (inhibition of p56lck and c-Src); Homo sapiens [Hollosy 2004]
- 2-cyclopentyl-9-[(E)-2-(2,6-dimethylphenyl)ethenyl]-N-[4-(dimethylphosphoryl)phenyl]-9H-purin-6-amine; Homo sapiens [Wang 2008]
- 2-tert-butyl-9-fluoro-3,6-dihydro-7H-benz[h]-imidaz[4,5-f]isoquinoline-7-one (potent pan-JAK inhibitor); Homo sapiens [Wilks 2008]
- 3-(9-[(E)-2-(2,6-dimethylphenyl)ethenyl]-6-[[4-(dimethylphosphoryl)phenyl]amino]-9H-purin-2-yl)propanenitrile; Homo sapiens [Wang 2008]
- 3-([4-[(5-chloro-1,3-benzodioxol-4-yl)amino]pyrimidin-2-yl]amino)benzenesulfonamide; Mammalia [Bardelle 2008]
- 3-([4-[(5-chloro-1,3-benzodioxol-4-yl)amino]pyrimidin-2-yl]amino)benzonitrile; Mammalia [Bardelle 2008]
- 3-([4-[4-(hydroxymethyl)-1,3-thiazol-2-yl]pyrimidin-2-yl]amino)-5-(trifluoromethyl)phenol; Homo sapiens [Farmer 2008]
- 3-[(3R,4R)-4-methyl-3-[methyl(7H-pyrrolo[2,3-d]pyrimidin-4-yl)amino]piperidin-1-yl]-3-oxopropanenitrile (CP-690,550 JAK3-specific inhibitor); Homo sapiens [Wilks 2008]
- 3-[3-[[4-(1,3-thiazol-2-yl)pyrimidin-2-yl]amino]-5-(trifluoromethyl)phenoxy]propan-1-ol; Homo sapiens [Farmer 2008]
- 3-[[4-(1,3-thiazol-2-yl)pyrimidin-2-yl]amino]-5-(trifluoromethyl)phenol; Homo sapiens [Farmer 2008]
- 3-amino-5-((2R)-3-methylbutan-2-yl)-7-[5-(morpholin-4-yl)-pyridin-2-yl]-1,5-dihydro-4H-pyrazolo[4,3-c]pyridin-4-one; Homo sapiens [Yogo 2016]
- 3-amino-5-((2S)-3-methylbutan-2-yl)-7-(1-methyl-1H-pyrazol-3-yl)-1,5-dihydro-4H-pyrazolo[4,3-c]pyridin-4-one; Homo sapiens [Yogo 2016]
- 3-amino-5-((2S)-3-methylbutan-2-yl)-7-[1-methyl-5-(morpholin-4-yl)-1H-pyrazol-3-yl]-1,5-dihydro-4H-pyrazolo[4,3-c]pyridin-4-one; Homo sapiens [Yogo 2016]
- 3-amino-5-((2S)-3-methylbutan-2-yl)-7-[1-methyl-5-(tetrahydro-2H-pyran-4-yl)-1H-pyrazol-3-yl]-1,5-dihydro-4H-pyrazolo[4,3-c]-pyridin-4-one; Homo sapiens [Yogo 2016]
- 3-amino-5-((2S)-3-methylbutan-2-yl)-7-[5-(morpholin-4-yl)-pyridin-2-yl]-1,5-dihydro-4H-pyrazolo[4,3-c]pyridin-4-one; Homo sapiens [Yogo 2016]
- 3-amino-5-(2-methylpentan-3-yl)-7-(1-methyl-1H-pyrazol-3-yl)-1,5-dihydro-4H-pyrazolo[4,3-c]pyridin-4-one; Homo sapiens [Yogo 2016]
- 3-amino-5-(3-methylbutan-2-yl)-7-(1-methyl-1H-pyrazol-3-yl)-1,5-dihydro-4H-pyrazolo[4,3-c]pyridin-4-one; Homo sapiens [Yogo 2016]
- 3-amino-5-(3-methylbutan-2-yl)-7-[5-(morpholin-4-yl)pyridin-2-yl]-1,5-dihydro-4H-pyrazolo[4,3-c]pyridin-4-one; Homo sapiens [Yogo 2016]
- 3-amino-5-isobutyl-7-(1-methyl-1H-pyrazol-3-yl)-1,5-dihydro-4H-pyrazolo[4,3-c]pyridin-4-one; Homo sapiens [Yogo 2016]
- 3-amino-5-sec-butyl-7-(1-methyl-1H-pyrazol-3-yl)-1,5-dihydro-4H-pyrazolo[4,3-c]pyridin-4-one; Homo sapiens [Yogo 2016]
- 3-amino-7-[5-(1,1-dioxidothiomorpholin-4-yl)-1-methyl-1H-pyrazol-3-yl]-5-((2S)-3-methylbutan-2-yl)-1,5-dihydro-4H-pyrazolo[4,3-c]pyridin-4-one; Homo sapiens [Yogo 2016]
- 3-amino-7-[5-(2-hydroxypropan-2-yl)-1-methyl-1H-pyrazol-3-yl]-5-((2S)-3-methylbutan-2-yl)-1,5-dihydro-4H-pyrazolo[4,3-c]pyridin-4-one (inhibits IL-23-induced IL-22 production in a rat pharmacodynamic assay, as well as inhibits IL-23 signaling in human peripheral blood mononuclear cell. It shows selectivity for IL-23 signaling inhibition against GMCSF, demonstrating the unique cytokine selectivity); Homo sapiens [Yogo 2016]
- 4-(2,4-dichloro-5-methoxyanilino)-6-methoxy-7-[3-(4-methylpiperazin-1-yl)propoxy]quinoline-3-carbonitrile (inhibitor of Src and Abl); Homo sapiens [Gelman 2014]
- 4-(2-(4-(2-((4-morpholinophenyl)amino)thieno[3,2-d]pyrimidin-4-yl)piperazin-1-yl)-2-oxoethyl)benzonitrile (100 nM, 17.6% inhibition. 28°C, pH not specified in the publication); Homo sapiens [Li 2020]
- 4-(2-fluoro-3-(4-oxoquinazolin-3(4H)-yl)phenyl)-7-(2-hydroxypropan-2-yl)-9H-carbazole-1-carboxamide; Mus musculus [De Lucca 2016]
- 4-(2-methyl-3-(1-oxoisoindolin-2-yl)phenyl)-7-(4-methylpiperazine-1-carbonyl)-9H-carbazole-1-carboxamide; Mus musculus [De Lucca 2016]
- 4-(3-(4-fluorobenzamido)-2-methylphenyl)-7-(4-methylpiperazine-1-carbonyl)-9H-carbazole-1-carboxamide; Mus musculus [De Lucca 2016]
- 4-(3-(4-fluorobenzamido)-2-methylphenyl)-7-(isopropylamino)-9H-carbazole-1-carboxamide; Mus musculus [De Lucca 2016]
- 4-(3-(5-fluoro-4-oxoquinazolin-3(4H)-yl)-2-methylphenyl)-7-(2-hydroxypropan-2-yl)-9H-carbazole-1-carboxamide; Mus musculus [De Lucca 2016]
- 4-(3-(5-fluoropicolinamido)-2-methylphenyl)-7-(4-methylpiperazine-1-carbonyl)-9H-carbazole-1-carboxamide; Mus musculus [De Lucca 2016]
- 4-(3-(6-fluoro-1-oxoisoindolin-2-yl)-2-methylphenyl)-7-(2-hydroxypropan-2-yl)-9H-carbazole-1-carboxamide; Mus musculus [De Lucca 2016]
- 4-(3-(6-fluoro-4-oxoquinazolin-3(4H)-yl)-2-methylphenyl)-7-(2-hydroxypropan-2-yl)-9H-carbazole-1-carboxamide; Mus musculus [De Lucca 2016]
- 4-(3-(7-fluoro-4-oxoquinazolin-3(4H)-yl)-2-methylphenyl)-7-(2-hydroxypropan-2-yl)-9H-carbazole-1-carboxamide; Mus musculus [De Lucca 2016]
- 4-(3-(8-fluoro-4-oxoquinazolin-3(4H)-yl)-2-methylphenyl)-7-(2-hydroxypropan-2-yl)-9H-carbazole-1-carboxamide; Mus musculus [De Lucca 2016]
- 4-(4-(cyclopropylsulfonyl)piperazin-1-yl)-5-methyl-N-(4-morpholinophenyl)pyrimidin-2-amine (100 nM, 76.2% inhibition. 28°C, pH not specified in the publication); Homo sapiens [Li 2020]
- 4-([4-[(5-chloro-1,3-benzodioxol-4-yl)amino]pyrimidin-2-yl]amino)benzenesulfonamide; Mammalia [Bardelle 2008]
- 4-([4-[(5-chloro-1,3-benzodioxol-4-yl)amino]pyrimidin-2-yl]amino)benzonitrile; Mammalia [Bardelle 2008]
- 4-[4-([[3-tert-butyl-1-(quinolin-6-yl)-1H-pyrazol-5-yl]carbamoyl]amino)-3-fluorophenoxy]-N-methylpyridine-2-carboxamide (inhibitor binds to residues Arg386/Glu282 that isoform ABL1 uses to switch between inactive and active conformations. It potently inhibits both unphosphorylated and phosphorylated ABL1 by inducing a type II inactive conformation, and retains efficacy against the majority of clinically relevant chronic myeloid leukemia resistance mutants, including T315I. The compound inhibits isoform BCR-ABL1T315I-expressing cell lines, prolongs survival in mouse models of T315I-mutant chronic myeloid leukemia and B-lymphoblastic leukemia, and inhibits primary patient leukemia cells expressing mutation T315I in vitro and in vivo); Homo sapiens [Chan 2011]
- 4-amino-5-(4-chlorophenyl)-7-(t-butyl) pyrazolo[3,4-d]pyrimidine; Mus musculus [Francis 2015]
- 4-amino-5-(4-chlorophenyl)-7-(t-butyl)pyrazolo[3,4-d]pyrimidine (PP2); Mus musculus, Rattus norvegicus [Chaturvedi 2008, Tsuruno 2008]
- 4-amino-5-(4-chlorophenyl)-7-(t-butyl)pyrazolo[3,4-d]pyrimidine (PP2, AG-1897); Homo sapiens, Mus musculus [Li 2008, Williams 2009]
- 4-amino-5-(4-chlorophenyl)-7-(tert-butyl)pyrazolo[3,4-d] pyrimidine; Homo sapiens, Mus musculus, Rattus norvegicus [Okutani 2006]
- 4-amino-5-(4-chlorophenyl)-7-(tert-butyl)pyrazolo[3,4-d] pyrimidine (enzyme inhibition prevents internalization of the organism into host cells); Pseudomonas aeruginosa [Kannan 2006]
- 4-amino-5-(4-chlorophenyl)-7-(tert-butyl)pyrazolo[3,4-d] pyrimidine (i.e. PP2, abolishes the hypoxia-induced inhibition of Kv1.3 channels in primaryhumanT lymphocytes); Homo sapiens [Szigligeti 2006]
- 4-amino-5-(4-chlorophenyl)-7-(tert-butyl)pyrazolo[3,4-d] pyrimidine (i.e. pp2, broad spectrum SFK inhibitor, competitive to ATP, in vitro and in vivo); Mus musculus [Meyn 2005]
- 4-amino-5-(4-chlorophenyl)-7-(tert-butyl)pyrazolo[3,4-d] pyrimidine (i.e. pp2, ihibits Src family PTKs); Homo sapiens [Ovrevik 2004]
- 4-amino-5-(4-chlorophenyl)-7-(tert-butyl)pyrazolo[3,4-d] pyrimidine (i.e. pp2, inhibition of Csk involves Thr265, no inhibition of Chk); Homo sapiens [Ayrapetov 2003]
- 4-amino-5-(4-chlorophenyl)-7-(tert-butyl)pyrazolo[3,4-d] pyrimidine (i.e. pp2, inhibits Src family PTKs); Oryctolagus cuniculus, Homo sapiens, Rattus norvegicus, Mus musculus [Ren 2005, Piccardoni 2004, Gao 2004, Backlund 2005, Arnaud 2003, Ovrevik 2004]
- 4-amino-5-(4-chlorophenyl)-7-(tert-butyl)pyrazolo[3,4-d] pyrimidine (i.e. pp2, inhibits Src family PTKs, inhibition of zebrafish egg/embryo development by Yes kinase inhibition); Danio rerio [Tsai 2005]
- 4-amino-5-(4-chlorophenyl)-7-(tert-butyl)pyrazolo[3,4-d] pyrimidine (i.e. pp2, synthetic inhibitor, inhibits SFKs by binding competitively to the ATP-binding site); Homo sapiens [Chong 2005]
- 4-amino-5-(4-chlorophenyl)-7-(tert-butyl)pyrazolo[3,4-d]pyrimidine (application completely abolishes thrombin-induced non-capacitative cation entry into platelets, a Ca2+ entry pathway that is independent of Ca2+ store depletion. Src family tyrosine kinase activation is a required step in non-capacitative cation entry activation); Homo sapiens [Harper 2010]
- 4-amino-5-(4-chlorophenyl)-7-(tert-butyl)pyrazolo[3,4-d]pyrimidine (i.e. PP2, inhibits Src); Oryctolagus cuniculus [Browe 2003]
- 4-amino-5-(4-chlorophenyl)-7-(tert-butyl)pyrazolo[3,4-d]pyrimidine (i.e. pp2, Lck inhibitor); Homo sapiens [Mahabeleshwar 2003a]
- 4-amino-5-(4-chlorophenyl)-7-(tert-butyl)pyrazolo[3,4-d]pyrimidine (i.e. pp2, inhibits Src family members like Lyn, no inhibition of Syk); Homo sapiens [Merciris 2003]
- 4-amino-5-(4-chlorophenyl)-7-(tert-butyl)pyrazolo[3,4-d]pyrimidine (selective Src-kinase inhibitors 4-amino-5-(4-methylphenyl)-7-(tert-butyl)pyrazolo[3,4-d]pyrimidine and 4-amino-5-(4-chlorophenyl)-7-(tert-butyl)pyrazolo[3,4-d]pyrimidine, at 5 microM, attenuate acetylcholine-induced ionic currents and intracellular Ca2+ ion concentration transients in major pelvic ganglion neurons); Rattus norvegicus [Kim 2011]
- 4-amino-5-(4-methylphenyl)-7-(tert-butyl)pyrazolo[3,4-d] pyrimidine; Homo sapiens, Mus musculus, Rattus norvegicus [Okutani 2006]
- 4-amino-5-(4-methylphenyl)-7-(tert-butyl)pyrazolo[3,4-d] pyrimidine (i.e. pp1, inhibits Src family PTKs); Homo sapiens [Backlund 2005]
- 4-amino-5-(4-methylphenyl)-7-(tert-butyl)pyrazolo[3,4-d] pyrimidine (i.e. pp1, synthetic inhibitor, inhibits SFKs by binding competitively to the ATP-binding site); Homo sapiens [Chong 2005]
- 4-amino-5-(4-methylphenyl)-7-(tert-butyl)pyrazolo[3,4-d]pyrimidine (i.e. pp1, inhibits Src family members like Lyn, no inhibition of Syk); Homo sapiens [Merciris 2003]
- 4-amino-5-(4-methylphenyl)-7-(tert-butyl)pyrazolo[3,4-d]pyrimidine (selective Src-kinase inhibitors 4-amino-5-(4-methylphenyl)-7-(tert-butyl)pyrazolo[3,4-d]pyrimidine and 4-amino-5-(4-chlorophenyl)-7-(tert-butyl)pyrazolo[3,4-d]pyrimidine, at 5 microM, attenuate acetylcholine-induced ionic currents and intracellular Ca2+ ion concentration transients in major pelvic ganglion neurons); Rattus norvegicus [Kim 2011]
- 4-amino-7-phenylpyrazolo[3,4-d] pyrimidine (i.e. pp3, inhibits Src family PTKs, slight inhibition of zebrafish egg/embryo development by Yes kinase inhibition); Danio rerio [Tsai 2005]
- 4-chloro-N-[5-[(3-chlorobenzyl)sulfanyl]-1,3,4-thiadiazol-2-yl]benzamide; Homo sapiens [Radi 2008]
- 4-chloro-N-[5-[(3-fluorobenzyl)sulfanyl]-1,3,4-thiadiazol-2-yl]benzamide; Homo sapiens [Radi 2008]

Enzyme: EC 2.7.10.2: non-specific protein-tyrosine kinase.

References:
[MacKintosh 1994] MacKintosh, C.; MacKintosh, R.W. Inhibitors of protein kinases and phosphatases (1994), Trends Biochem. Sci., 19, 444-448.
[Pisabarro 1998] Pisabarro, M.T.; Serrano, L.; Wilmanns, M. Crystal structure of the abl-SH3 domain complexed with a designed high-affinity peptide ligand: implications for SH3-ligand interactions (1998), J. Mol. Biol., 281, 513-521.
[Weijland 1996] Weijland, A.; Neubauer, G.; Courtneidge, S.A.; Mann, M.; Wierenga, R.K.; Superti-Furga, G. The purification and characterization of the catalytic domain of Src expressed in Schizosaccharomyces pombe. Comparison of unphosphorylated and tyrosine phosphorylated species (1996), Eur. J. Biochem., 240, 756-764.
[Ren 2005] Ren, Z.; Baumgarten, C.M. Antagonistic regulation of swelling-activated Cl- current in rabbit ventricle by Src and EGFR protein tyrosine kinases (2005), Am. J. Physiol., 288, H2628-2636.
[Bain 2003] Bain, J.; McLauchlan, H.; Elliott, M.; Cohen, P. The specificities of protein kinase inhibitors: an update (2003), Biochem. J., 371, 199-204.
[Piccardoni 2004] Piccardoni, P.; Manarini, S.; Federico, L.; Bagoly, Z.; Pecce, R.; Martelli, N.; Piccoli, A.; Totani, L.; Cerletti, C.; Evangelista, V. SRC-dependent outside-in signalling is a key step in the process of autoregulation of beta2 integrins in polymorphonuclear cells (2004), Biochem. J., 380, 57-65.
[Chong 2005] Chong, Y.P.; Ia, K.K.; Mulhern, T.D.; Cheng, H.C. Endogenous and synthetic inhibitors of the Src-family protein tyrosine kinases (2005), Biochim. Biophys. Acta, 1754, 210-220.
[Ortega 2005] Ortega, X.; Velasquez, J.C.; Perez, L.M. IP3 production in the hypersensitive response of lemon seedlings against Alternaria alternata involves active protein tyrosine kinases but not a G-protein (2005), Biol. Res., 38, 89-99.
[Nam 2004] Nam, N.H.; Lee, S.; Ye, G.; Sun, G.; Parang, K. ATP-phosphopeptide conjugates as inhibitors of Src tyrosine kinases (2004), Bioorg. Med. Chem., 12, 5753-5766.
[Ruschel 2004] Ruschel, A.; Ullrich, A. Protein tyrosine kinase Syk modulates EGFR signalling in human mammary epithelial cells (2004), Cell. Signal., 16, 1249-1261.
[Gao 2004] Gao, Z.; Lau, C.P.; Wong, T.M.; Li, G.R. Protein tyrosine kinase-dependent modulation of voltage-dependent potassium channels by genistein in rat cardiac ventricular myocytes (2004), Cell. Signal., 16, 333-341.
[Backlund 2005] Backlund, M.; Ingelman-Sundberg, M. Regulation of aryl hydrocarbon receptor signal transduction by protein tyrosine kinases (2005), Cell. Signal., 17, 39-48.
[Hollosy 2004] Hollosy, F.; Keri, G. Plant-derived protein tyrosine kinase inhibitors as anticancer agents (2004), Curr. Med. Chem. Anticancer Agents, 4, 173-197.
[Tsai 2005] Tsai, W.B.; Zhang, X.; Sharma, D.; Wu, W.; Kinsey, W.H. Role of Yes kinase during early zebrafish development (2005), Dev. Biol., 277, 129-141.
[Mahabeleshwar 2003a] Mahabeleshwar, G.H.; Kundu, G.C. Tyrosine kinase p56lck regulates cell motility and nuclear factor kappaB-mediated secretion of urokinase type plasminogen activator through tyrosine phosphorylation of IkappaBalpha following hypoxia/reoxygenation (2003), J. Biol. Chem., 278, 52598-52612.
[Browe 2003] Browe, D.M.; Baumgarten, C.M. Stretch of beta 1 integrin activates an outwardly rectifying chloride current via FAK and Src in rabbit ventricular myocytes (2003), J. Gen. Physiol., 122, 689-702.
[Puder 2005] Puder, C.; Wagner, K.; Vettermann, R.; Hauptmann, R.; Potterat, O. Terphenylquinone inhibitors of the Src protein tyrosine kinase from Stilbella sp (2005), J. Nat. Prod., 68, 323-326.
[Arnaud 2003] Arnaud, L.; Ballif, B.A.; Cooper, J.A. Regulation of protein tyrosine kinase signaling by substrate degradation during brain development (2003), Mol. Cell. Biol., 23, 9293-9302.
[Meyn 2005] Meyn, M.A., 3rd; Schreiner, S.J.; Dumitrescu, T.P.; Nau, G.J.; Smithgall, T.E. Src family kinase activity is required for murine embryonic stem cell growth and differentiation (2005), Mol. Pharmacol., 68, 1320-1330.
[Merciris 2003] Merciris, P.; Claussen, W.J.; Joiner, C.H.; Giraud, F. Regulation of K-Cl cotransport by Syk and Src protein tyrosine kinases in deoxygenated sickle cells (2003), Pflugers Arch., 446, 232-238.
[Lee 2003] Lee, S.; Lin, X.; Nam, N.H.; Parang, K.; Sun, G. Determination of the substrate-docking site of protein tyrosine kinase C-terminal Src kinase (2003), Proc. Natl. Acad. Sci. USA, 100, 14707-14712.
[Ayrapetov 2003] Ayrapetov, M.K.; Lee, S.; Sun, G. Expression, purification, and biochemical characterization of Chk, a soluble protein tyrosine kinase (2003), Protein Expr. Purif., 29, 148-155.
[Ovrevik 2004] Ovrevik, J.; Lag, M.; Schwarze, P.; Refsnes, M. p38 and Src-ERK1/2 pathways regulate crystalline silica-induced chemokine release in pulmonary epithelial cells (2004), Toxicol. Sci., 81, 480-490.
[Okutani 2006] Okutani, D.; Lodyga, M.; Han, B.; Liu, M. Src protein tyrosine kinase family and acute inflammatory responses (2006), Am. J. Physiol. Lung Cell Mol. Physiol., 291, L129-L141.
[Tang 2007] Tang, X.; Feng, Y.; Ye, K. Src-family tyrosine kinase fyn phosphorylates phosphatidylinositol 3-kinase enhancer-activating Akt, preventing its apoptotic cleavage and promoting cell survival (2007), Cell Death Differ., 14, 368-377.
[Tauchi 2006] Tauchi, T.; Ohyashiki, K. The second generation of BCR-ABL tyrosine kinase inhibitors (2006), Int. J. Hematol., 83, 294-300.
[Szigligeti 2006] Szigligeti, P.; Neumeier, L.; Duke, E.; Chougnet, C.; Takimoto, K.; Lee, S.M.; Filipovich, A.H.; Conforti, L. Signalling during hypoxia in human T lymphocytes - critical role of the src protein tyrosine kinase p56Lck in the O2 sensitivity of Kv1.3 channels (2006), J. Physiol., 573, 357-370.
[Nagar 2006] Nagar, B.; Hantschel, O.; Seeliger, M.; Davies, J.M.; Weis, W.I.; Superti-Furga, G.; Kuriyan, J. Organization of the SH3-SH2 unit in active and inactive forms of the c-Abl tyrosine kinase (2006), Mol. Cell, 21, 787-798.
[Kannan 2006] Kannan, S.; Audet, A.; Knittel, J.; Mullegama, S.; Gao, G.F.; Wu, M. Src kinase Lyn is crucial for Pseudomonas aeruginosa internalization into lung cells (2006), Eur. J. Immunol., 36, 1739-1752.
[Li 2008] Li, C.H.; Zhang, Q.; Teng, B.; Mustafa, S.J.; Huang, J.Y.; Yu, H.G. Src tyrosine kinase alters gating of hyperpolarization-activated HCN4 pacemaker channel through Tyr531 (2008), Am. J. Physiol. Cell Physiol., 294, C355-C362.
[Xiong 2008] Xiong, X.; Cui, P.; Hossain, S.; Xu, R.; Warner, B.; Guo, X.; An, X.; Debnath, A.K.; Cowburn, D.; Kotula, L. Allosteric inhibition of the nonMyristoylated c-Abl tyrosine kinase by phosphopeptides derived from Abi1/Hssh3bp1 (2008), Biochim. Biophys. Acta, 1783, 737-747.
[Radi 2008] Radi, M.; Crespan, E.; Botta, G.; Falchi, F.; Maga, G.; Manetti, F.; Corradi, V.; Mancini, M.; Santucci, M.A.; Schenone, S.; Botta, M. Discovery and SAR of 1,3,4-thiadiazole derivatives as potent Abl tyrosine kinase inhibitors and cytodifferentiating agents (2008), Bioorg. Med. Chem. Lett., 18, 1207-1211.
[Bardelle 2008] Bardelle, C.; Cross, D.; Davenport, S.; Kettle, J.G.; Ko, E.J.; Leach, A.G.; Mortlock, A.; Read, J.; Roberts, N.J.; Robins, P.; Williams, E.J. Inhibitors of the tyrosine kinase EphB4. Part 1: Structure-based design and optimization of a series of 2,4-bis-anilinopyrimidines (2008), Bioorg. Med. Chem. Lett., 18, 2776-2780.
[Wang 2008] Wang, Y.; Shakespeare, W.C.; Huang, W.S.; Sundaramoorthi, R.; Lentini, S.; Das, S.; Liu, S.; Banda, G.; Wen, D.; Zhu, X.; Xu, Q.; Keats, J.; Wang, F.; Wardwell, S.; Ning, Y.; Snodgrass, J.T.; Broudy, M.I.; Russian, K.; Dalgarno, D.; Clackson, T.; Sawyer, T.K. Novel N9-arenethenyl purines as potent dual Src/Abl tyrosine kinase inhibitors (2008), Bioorg. Med. Chem. Lett., 18, 4907-4912.
[Farmer 2008] Farmer, L.J.; Bemis, G.; Britt, S.D.; Cochran, J.; Connors, M.; Harrington, E.M.; Hoock, T.; Markland, W.; Nanthakumar, S.; Taslimi, P.; Haar, E.T.; Wang, J.; Zhaveri, D.; Salituro, F.G. Discovery and SAR of novel 4-thiazolyl-2-phenylaminopyrimidines as potent inhibitors of spleen tyrosine kinase (SYK) (2008), Bioorg. Med. Chem. Lett., 18, 6231-6235.
[Williams 2009] Williams, N.K.; Lucet, I.S.; Klinken, S.P.; Ingley, E.; Rossjohn, J. Crystal structures of the Lyn protein tyrosine kinase domain in its apo- and inhibitor-bound state (2009), J. Biol. Chem., 284, 284-291.
[Chaturvedi 2008] Chaturvedi, G.; Arai, K.; Terranova, P.F.; Roby, K.F. The Src tyrosine kinase pathway regulates thecal CYP17 expression and androstenedione secretion (2008), Mol. Cell. Biochem., 318, 191-200.
[Tsuruno 2008] Tsuruno, S.; Kawaguchi, S.Y.; Hirano, T. Src-family protein tyrosine kinase negatively regulates cerebellar long-term depression (2008), Neurosci. Res., 61, 329-332.
[Lin 2008b] Lin, J.; Arlinghaus, R. Activated c-Abl tyrosine kinase in malignant solid tumors (2008), Oncogene, 27, 4385-4391.
[Sandilands 2008] Sandilands, E.; Frame, M.C. Endosomal trafficking of Src tyrosine kinase (2008), Trends Cell Biol., 18, 322-329.
[Walz 2008] Walz, C.; Cross, N.C.; Van Etten, R.A.; Reiter, A. Comparison of mutated ABL1 and JAK2 as oncogenes and drug targets in myeloproliferative disorders (2008), Leukemia, 22, 1320-1334.
[Lipka 2008] Lipka, D.B.; Hoffmann, L.S.; Heidel, F.; Markova, B.; Blum, M.C.; Breitenbuecher, F.; Kasper, S.; Kindler, T.; Levine, R.L.; Huber, C.; Fischer, T. LS104, a non-ATP-competitive small-molecule inhibitor of JAK2, is potently inducing apoptosis in JAK2V617F-positive cells (2008), Mol. Cancer Ther., 7, 1176-1184.
[Monroe 2009] Monroe, R.K.; Halvorsen, S.W. Environmental toxicants inhibit neuronal Jak tyrosine kinase by mitochondrial disruption (2009), Neurotoxicology, 30, 589-598.
[Wilks 2008] Wilks, A.F. The JAK kinases: not just another kinase drug discovery target (2008), Semin. Cell Dev. Biol., 19, 319-328.
[Chan 2011] Chan, W.; Wise, S.; Kaufman, M.; Ahn, Y.; Ensinger, C.; Haack, T.; Hood, M.; Jones, J.; Lord, J.; Lu, W.; Miller, D.; Patt, W.; Smith, B.; Petillo, P.; Rutkoski, T.; Telikepalli, H.; Vogeti, L.; Yao, T.; Chun, L.; Clark, R.; Evangelista, P.; Gavrilescu, L Conformational control inhibition of the BCR-ABL1 tyrosine kinase, including the gatekeeper T315I mutant, by the switch-control inhibitor DCC-2036 (2011), Cancer Cell, 19, 556-568.
[Hill 2011] Hill, Z.B.; Perera, B.G.; Maly, D.J. Bivalent inhibitors of the tyrosine kinases ABL and SRC: determinants of potency and selectivity (2011), Mol. Biosyst., 7, 447-456.
[Kim 2011] Kim, N.H.; Park, K.S.; Cha, S.K.; Yoon, J.H.; Yeh, B.I.; Han, K.H.; Kong, I.D. Src family kinase potentiates the activity of nicotinic acetylcholine receptor in rat autonomic ganglion innervating urinary bladder (2011), Neurosci. Lett., 494, 190-195.
[Harper 2010] Harper, M.T.; Sage, S.O. Src family tyrosine kinases activate thrombin-induced non-capacitative cation entry in human platelets (2010), Platelets, 21, 445-450.
[Marit 2012] Marit, M.R.; Chohan, M.; Matthew, N.; Huang, K.; Kuntz, D.A.; Rose, D.R.; Barber, D.L. Random mutagenesis reveals residues of JAK2 critical in evading inhibition by a tyrosine kinase inhibitor (2012), PLoS ONE, 7, e43437.
[Gelman 2014] Gelman, I.H. Androgen receptor activation in castration-recurrent prostate cancer: the role of Src-family and Ack1 tyrosine kinases (2014), Int. J. Biol. Sci., 10, 620-626.
[De Lucca 2016] De Lucca, G.; Shi, Q.; Liu, Q.; Batt, D.; Beaudoin Bertrand, M.; Rampulla, R.; Mathur, A.; Discenza, L.; DArienzo, C.; Dai, J.; Obermeier, M.; Vickery, R.; Zhang, Y.; Yang, Z.; Marathe, P.; Tebben, A.; Muckelbauer, J.; Chang, C.; Zhang, H.; Gillooly, K.; Small molecule reversible inhibitors of Bruton's tyrosine kinase (BTK): structure-activity relationships leading to the identification of 7-(2-hydroxypropan-2-yl)-4-[2-methyl-3-(4-oxo-3,4-dihydroquinazolin-3-yl)phenyl]-9H-carbazole-1-carboxamide (BMS-935177) (2016), J. Med. Chem., 59, 7915-7935.
[Francis 2015] Francis, K.R.; Wei, L.; Yu, S.P. Src tyrosine kinases regulate neuronal differentiation of mouse embryonic stem cells via modulation of voltage-gated sodium channel activity (2015), Neurochem. Res., 40, 674-687.
[Li 2020] Li, Y.; Wang, P.; Chen, C.; Ye, T.; Han, Y.; Hou, Y.; Liu, Y.; Gong, P.; Qin, M.; Zhao, Y. Discovery and rational design of 2-aminopyrimidine-based derivatives targeting Janus kinase 2 (JAK2) and FMS-like tyrosine kinase 3 (FLT3) (2020), Bioorg. Chem., 104, 104361 .
[Zou 2016] Zou, Y.; Xiao, J.; Tu, Z.; Zhang, Y.; Yao, K.; Luo, M.; Ding, K.; Zhang, Y.; Lai, Y. Structure-based discovery of novel 4,5,6-trisubstituted pyrimidines as potent covalent Brutons tyrosine kinase inhibitors (2016), Bioorg. Med. Chem. Lett., 26, 3052-3059 .
[Yogo 2016] Yogo, T.; Nagamiya, H.; Seto, M.; Sasaki, S.; Shih-Chung, H.; Ohba, Y.; Tokunaga, N.; Lee, G.N.; Rhim, C.Y.; Yoon, C.H.; Cho, S.Y.; Skene, R.; Yamamoto, S.; Satou, Y.; Kuno, M.; Miyazaki, T.; Nakagawa, H.; Okabe, A.; Marui, S.; Aso, K.; Yoshida, M. Structure-based design and synthesis of 3-amino-1,5-dihydro-4H-pyrazolopyridin-4-one derivatives as tyrosine kinase 2 inhibitors (2016), J. Med. Chem., 59, 733-749 .
[Myers 2018] Myers, S.; Temps, C.; Houston, D.; Brunton, V.; Unciti-Broceta, A. Development of potent inhibitors of receptor tyrosine kinases by ligand-based drug design and target-biased phenotypic screening (2018), J. Med. Chem., 61, 2104-2110 .